Organism: Escherichia coli (strain K12 / MC4100 / BW2952)

Sub-pathway: XMP from xanthine
Step 1 of 1: Xanthine-guanine phosphoribosyltransferase, gene gpt (BWG_0220), UniProt C4ZT95, EC 2.4.2.-, 2.4.2.22
  guanine + 5-phospho-alpha-D-ribose 1-diphosphate => GMP + diphosphate [RHEA:25424]
  xanthine + 5-phospho-alpha-D-ribose 1-diphosphate => XMP + diphosphate [RHEA:10800]
  hypoxanthine + 5-phospho-alpha-D-ribose 1-diphosphate => IMP + diphosphate [RHEA:17973]
  Cofactors: Mg(2+)
  Location: Cell inner membrane; Peripheral membrane protein
  Evidence for the pathway: by sequence model

Pathway: XMP biosynthesis via salvage pathway (purine metabolism) in Escherichia coli (strain K12 / MC4100 / BW2952).
